CAPZA1 (capping protein (actin filament) muscle Z-line, alpha 1)
Signalling relations curated in SPIKE. Organism: Homo sapiens.

- Interacts with: CCNA1 (Y2H) [PMID 17145710]; MPG (Y2H) [PMID 17145710]; MAP3K3 (Y2H) [PMID 14743216, 17145710]; TRAF6 (Y2H) [PMID 17145710]; NEB [PMID 16902413]; EIF1B (Y2H) [PMID 17145710]; ATG5 (Y2H) [PMID 17145710]; TWF2 (Y2H) [PMID 17145710, 17353931]; CHUK (Y2H) [PMID 17145710]; MCC (Y2H) [PMID 17145710]; IKBKE (Y2H) [PMID 17145710]; RIPK3 (Y2H) [PMID 14743216, 17145710]; PRKAB1 (Y2H) [PMID 17145710]; IKBKG (Y2H) [PMID 14743216, 17145710]; HLA-B (Y2H) [PMID 17145710]